MetaCyc pathway class: Macrolide Antibiotic Biosynthesis

ModelSEED biochemistry holds 77 reactions in this class.

Broader classes: Antibiotic Biosynthesis; Secondary Metabolite Biosynthesis

Pathways whose reactions all fall in this class (17):
- dTDP-D-desosamine biosynthesis (6 reactions)
- dTDP-L-megosamine biosynthesis (8 reactions)
- dTDP-L-mycarose biosynthesis (9 reactions)
- dTDP-L-rhamnose biosynthesis (2 reactions)
- erythromycin A biosynthesis (6 reactions)
- erythromycin D biosynthesis (6 reactions)
- megalomicin A biosynthesis (3 reactions)
- methymycin, neomethymycin and novamethymycin biosynthesis (7 reactions)
- mycinamicin biosynthesis (9 reactions)
- narbomycin, pikromycin and novapikromycin biosynthesis (6 reactions)
- nystatin biosynthesis (4 reactions)
- oleandomycin biosynthesis (7 reactions)
- rosamicin biosynthesis (5 reactions)
- superpathway of erythromycin biosynthesis (25 reactions)
- superpathway of erythromycin biosynthesis (without sugar biosynthesis) (12 reactions)
- superpathway of megalomicin A biosynthesis (27 reactions)
- tylosin biosynthesis (9 reactions)